MNXR129946: reaction in the MetaNetX namespace

Reaction: SSKQ-N-(2,4-dinitrophenyl)ethylenediamine (MNXM162280) + 2-Aminobenzoyl-RLR (MNXM165839) = 2-Aminobenzoyl-RLRSSKQ-N-(2,4-dinitrophenyl)ethylenediamine (MNXM165840) + H2O (WATER)
Not balanced or not checked.
Compounds:
- SSKQ-N-(2,4-dinitrophenyl)ethylenediamine (MNXM162280; sabiorkM:25604)
- 2-Aminobenzoyl-RLR (MNXM165839; sabiorkM:25718)
- 2-Aminobenzoyl-RLRSSKQ-N-(2,4-dinitrophenyl)ethylenediamine (MNXM165840; sabiorkM:25575)
- H2O (WATER; mnx:WATER), H2O, charge 0, SMILES [H]O[H]
EC numbers: 3.4.21

The same reaction in each source database:
- SABIO-RK 10684: H2O + 2-Aminobenzoyl-RLRSSKQ-N-(2,4-dinitrophenyl)ethylenediamine = SSKQ-N-(2,4-dinitrophenyl)ethylenediamine + 2-Aminobenzoyl-RLR
